Increase, Cytotoxicity (corneal cells)
Key event 776, AOP-Wiki

Level of organisation: Cellular
Cell type: corneal epithelial cell
Component: process cell death (GO:0008219), object corneal epithelial cell (CL:0000575), action increased
Upstream events: Increased, Plasma tyrosine
Downstream events: Increase, Inflammation (corneal cells)

Part of:
- HPPD inhibition leading to corneal papillomas and carcinomas (in rat) (AOP 114, as key event)